LINC00628 (Homo sapiens): relations recorded in Comparative Toxicogenomics Database

LINC00628 is affected by aflatoxin B1 [PMID 27153756]; aristolochic acid A [PMID 33212167]; benzo[a]pyrene [PMID 27901495].